URIDYLYL-PII2 (cpd29615) in ModelSEED biochemistry

Formed in:
- UTP + PROTEIN-PII2 <=> PPi + URIDYLYL-PII2 (rxn28794, EC 2.7.7.59)
Consumed in:
- URIDYLYL-PII2 <=> UMP + PROTEIN-PII2 (rxn28795)